Cadmium Chloride (part 4 of 32)
Mus musculus, Comparative Toxicogenomics Database, MeSH D019256

- Nigericin inhibits the reaction [neoisoliquiritin inhibits the reaction [Cadmium Chloride results in decreased expression of BCL2 protein]] (PMID 38401882)
- piperidine inhibits the reaction [Cadmium Chloride results in decreased expression of BCL2 protein] (PMID 17706638)
- TFE3 protein inhibits the reaction [Cadmium Chloride results in decreased expression of BCL2 protein] (PMID 30030080)
- [Cadmium Chloride results in increased abundance of Cadmium] which results in decreased expression of BCL2L1 mRNA (PMID 37236586)
- Quercetin inhibits the reaction [Cadmium Chloride results in decreased expression of BCL2L1 protein] (PMID 21337715)
- [Cadmium Chloride results in increased abundance of Cadmium] which results in decreased expression of BCL2L11 mRNA (PMID 37236586)
- [Cadmium Chloride results in increased abundance of Cadmium] which results in decreased expression of BCL2L12 mRNA (PMID 37325564)
- [Cadmium Chloride results in increased abundance of Cadmium] which results in increased expression of BCL2L12 mRNA (PMID 37236586)
- [Cadmium Chloride results in increased abundance of Cadmium] which affects the expression of BCL3 mRNA (PMID 37236586)
- [Cadmium Chloride results in increased abundance of Cadmium] which results in increased expression of BCL7A mRNA (PMID 37236586)
- [Cadmium Chloride results in increased abundance of Cadmium] which results in decreased expression of BCL7B mRNA (PMID 37236586)
- [Cadmium Chloride results in increased abundance of Cadmium] which affects the expression of BCL9L mRNA (PMID 37236586)
- [Cadmium Chloride results in increased abundance of Cadmium] which results in increased expression of BCL9L mRNA (PMID 37236586)
- [Cadmium Chloride results in increased abundance of Cadmium] which affects the expression of BCLAF1 mRNA (PMID 28111341)
- [Cadmium Chloride results in increased abundance of Cadmium] which results in decreased expression of BCLAF1 mRNA (PMID 37236586)
- [Cadmium Chloride results in increased abundance of Cadmium] which results in increased expression of BCO1 mRNA (PMID 37325564)
- [Cadmium Chloride results in increased abundance of Cadmium] which results in decreased expression of BCR mRNA (PMID 37236586)
- [Cadmium Chloride results in increased abundance of Cadmium] which results in increased expression of BCR mRNA (PMID 28111341)
- [Cadmium Chloride results in increased abundance of Cadmium] which results in increased expression of BCS1L mRNA (PMID 37236586)
- [Cadmium Chloride results in increased abundance of Cadmium] which results in decreased expression of BDNF protein (PMID 32735850)
- Curcumin inhibits the reaction [[Cadmium Chloride results in increased abundance of Cadmium] which results in decreased expression of BDNF protein] (PMID 32735850)
- Pioglitazone inhibits the reaction [[Cadmium Chloride results in increased abundance of Cadmium] which results in decreased expression of BDNF protein] (PMID 32735850)
- [Cadmium Chloride results in increased abundance of Cadmium] which results in increased expression of BECN1 protein (PMID 31862506, 37022104)
- Chloroquine inhibits the reaction [Cadmium Chloride results in increased expression of BECN1 mRNA] (PMID 35843418)
- Chloroquine promotes the reaction [[Cadmium Chloride results in increased abundance of Cadmium] which results in increased expression of BECN1 protein] (PMID 31862506)
- Polystyrenes promotes the reaction [[Cadmium Chloride results in increased abundance of Cadmium] which results in increased expression of BECN1 protein] (PMID 37022104)
- [Cadmium Chloride results in increased abundance of Cadmium] which results in decreased expression of BFAR mRNA (PMID 37325564)
- [Methylnitronitrosoguanidine co-treated with Cadmium Chloride] results in decreased expression of BGN mRNA (PMID 19840844)
- [Cadmium Chloride results in increased abundance of Cadmium] which results in increased expression of BHLHE40 mRNA (PMID 37236586)
- [Cadmium Chloride results in increased abundance of Cadmium] which results in decreased expression of BHMT mRNA (PMID 37236586)
- [Cadmium Chloride results in increased abundance of Cadmium] which results in increased expression of BICRA mRNA (PMID 28111341)
- arjunolic acid inhibits the reaction [Cadmium Chloride results in increased expression of BID protein] (PMID 21420465)
- [Cadmium Chloride results in increased abundance of Cadmium] which results in decreased expression of BLCAP mRNA (PMID 37236586)
- [Cadmium Chloride results in increased abundance of Cadmium] which results in increased expression of BLK mRNA (PMID 37236586)
- [Cadmium Chloride results in increased abundance of Cadmium] which results in decreased expression of BLM mRNA (PMID 37236586)
- [Cadmium Chloride results in increased abundance of Cadmium] which results in increased expression of BLOC1S1 mRNA (PMID 37236586)
- [Cadmium Chloride results in increased abundance of Cadmium] which results in decreased expression of BLTP1 mRNA (PMID 37236586)
- [Cadmium Chloride results in increased abundance of Cadmium] which results in increased expression of BLTP3A mRNA (PMID 37236586)
- [Cadmium Chloride results in increased abundance of Cadmium] which results in increased expression of BLVRB mRNA (PMID 37236586)
- [Cadmium Chloride results in increased abundance of Cadmium] which results in decreased expression of BMAL1 mRNA (PMID 37236586)
- [Cadmium Chloride results in increased abundance of Cadmium] which results in increased expression of BMF mRNA (PMID 37236586)
- [Cadmium Chloride results in increased abundance of Cadmium] which results in decreased expression of BMI1 mRNA (PMID 37236586)
- [Cadmium Chloride results in increased abundance of Cadmium] which results in increased expression of BMP2K mRNA (PMID 28111341)
- [Cadmium Chloride results in increased abundance of Cadmium] which results in increased expression of BMP3 mRNA (PMID 28111341)
- [Cadmium Chloride results in increased abundance of Cadmium] which results in decreased expression of BMP6 mRNA (PMID 33387572)
- [Cadmium Chloride results in increased abundance of Cadmium] which results in increased expression of BMP6 mRNA (PMID 37236586)
- [Cadmium Chloride results in increased abundance of Cadmium] which results in decreased expression of BMP7 mRNA (PMID 36114956)
- [Cadmium Chloride results in increased abundance of Cadmium] which results in increased expression of BMP7 mRNA (PMID 33387572)
- [Cadmium Chloride results in increased abundance of Cadmium] which results in decreased expression of BMPER mRNA (PMID 37325564)
- [Cadmium Chloride results in increased abundance of Cadmium] which results in decreased expression of BPGM mRNA (PMID 37325564)
- [Cadmium Chloride results in increased abundance of Cadmium] which results in decreased expression of BPIFB9A mRNA (PMID 28111341)
- [Cadmium Chloride results in increased abundance of Cadmium] which results in decreased expression of BPNT2 mRNA (PMID 37236586)
- [Cadmium Chloride results in increased abundance of Cadmium] which results in decreased expression of BPTF mRNA (PMID 37236586)
- [Cadmium Chloride results in increased abundance of Cadmium] which results in decreased expression of BRAF mRNA (PMID 37236586)
- [Cadmium Chloride results in increased abundance of Cadmium] which results in decreased expression of BRAP mRNA (PMID 28111341)
- [Cadmium Chloride results in increased abundance of Cadmium] which results in increased expression of BRCA1 mRNA (PMID 37236586)
- MT1 affects the reaction [Cadmium Chloride results in decreased expression of BRCA2 mRNA] (PMID 11958953)
- MT2 affects the reaction [Cadmium Chloride results in decreased expression of BRCA2 mRNA] (PMID 11958953)
- [Cadmium Chloride results in increased abundance of Cadmium] which results in decreased expression of BRD2 mRNA (PMID 37236586)
- [Cadmium Chloride results in increased abundance of Cadmium] which affects the expression of BRD3 mRNA (PMID 28111341)
- [Cadmium Chloride results in increased abundance of Cadmium] which results in increased expression of BRD8 mRNA (PMID 28111341)
- [Cadmium Chloride results in increased abundance of Cadmium] which results in decreased expression of BRF1 mRNA (PMID 37325564)
- [Cadmium Chloride results in increased abundance of Cadmium] which results in increased expression of BRINP2 mRNA (PMID 37325564)
- [Cadmium Chloride results in increased abundance of Cadmium] which results in increased expression of BRIP1 mRNA (PMID 37236586)
- [Cadmium Chloride results in increased abundance of Cadmium] which results in increased expression of BRIP1OS mRNA (PMID 37236586)
- [Cadmium Chloride results in increased abundance of Cadmium] which affects the expression of BRME1 mRNA (PMID 28111341)
- [Cadmium Chloride results in increased abundance of Cadmium] which results in increased expression of BROX mRNA (PMID 37236586)
- [Cadmium Chloride results in increased abundance of Cadmium] which affects the expression of BRPF1 mRNA (PMID 28111341)
- [Cadmium Chloride results in increased abundance of Cadmium] which results in increased expression of BRPF3 mRNA (PMID 37236586)
- [Cadmium Chloride results in increased abundance of Cadmium] which affects the expression of BRSK2 mRNA (PMID 28111341)
- [Cadmium Chloride results in increased abundance of Cadmium] which results in decreased expression of BRWD1 mRNA (PMID 37236586)
- [Cadmium Chloride results in increased abundance of Cadmium] which results in decreased expression of BSCL2 mRNA (PMID 37236586)
- [Cadmium Chloride results in increased abundance of Cadmium] which results in decreased expression of BSDC1 mRNA (PMID 37325564)
- Cadmium Chloride affects the expression of and affects the localization of BSG protein (PMID 30615929)
- [Cadmium Chloride results in increased abundance of Cadmium] which results in increased expression of BSG mRNA (PMID 37236586)
- [Cadmium Chloride results in increased abundance of Cadmium] which results in decreased expression of BST2 mRNA (PMID 37325564)
- [Cadmium Chloride results in increased abundance of Cadmium] which results in decreased expression of BTAF1 mRNA (PMID 37236586)
- [Cadmium Chloride results in increased abundance of Cadmium] which results in increased expression of BTBD10 mRNA (PMID 37236586)
- [Cadmium Chloride results in increased abundance of Cadmium] which results in decreased expression of BTBD6 mRNA (PMID 28111341)
- [Cadmium Chloride results in increased abundance of Cadmium] which affects the expression of BTBD9 mRNA (PMID 28111341)
- [Cadmium Chloride results in increased abundance of Cadmium] which results in decreased expression of BTBD9 mRNA (PMID 37236586)
- [Cadmium Chloride results in increased abundance of Cadmium] which results in decreased expression of BTG1 mRNA (PMID 37236586)
- [Cadmium Chloride results in increased abundance of Cadmium] which results in decreased expression of BTG2 mRNA (PMID 37236586)
- [Cadmium Chloride results in increased abundance of Cadmium] which results in increased expression of BTK mRNA (PMID 37236586)
- [Cadmium Chloride results in increased abundance of Cadmium] which results in increased expression of BTNL9 mRNA (PMID 37236586)
- [Cadmium Chloride results in increased abundance of Cadmium] which results in increased expression of BUB3 mRNA (PMID 37236586)
- [Cadmium Chloride results in increased abundance of Cadmium] which results in decreased expression of BUD23 mRNA (PMID 37236586)
- [Cadmium Chloride results in increased abundance of Cadmium] which results in decreased expression of BUD31 mRNA (PMID 28111341)
- [Cadmium Chloride results in increased abundance of Cadmium] which affects the expression of C1GALT1C1 mRNA (PMID 37236586)
- [Cadmium Chloride results in increased abundance of Cadmium] which results in increased expression of C1QB mRNA (PMID 37236586)
- [Cadmium Chloride results in increased abundance of Cadmium] which results in decreased expression of C1QTNF3 mRNA (PMID 37325564)
- [Cadmium Chloride results in increased abundance of Cadmium] which results in decreased expression of C1S2 mRNA (PMID 37236586)
- [Cadmium Chloride results in increased abundance of Cadmium] which results in increased expression of C2CD2 mRNA (PMID 37236586)
- [Cadmium Chloride results in increased abundance of Cadmium] which results in increased expression of C4A mRNA (PMID 37236586)
- [Cadmium Chloride results in increased abundance of Cadmium] which results in decreased expression of C6 mRNA (PMID 37236586)
- [Cadmium Chloride results in increased abundance of Cadmium] which results in decreased expression of C8A mRNA (PMID 37236586)
- [Cadmium Chloride results in increased abundance of Cadmium] which results in increased expression of C8G mRNA (PMID 37236586)
- [Cadmium Chloride results in increased abundance of Cadmium] which results in decreased expression of C9ORF72 mRNA (PMID 37236586)
- [Cadmium Chloride results in increased abundance of Cadmium] which results in decreased expression of CAB39 mRNA (PMID 37236586)
- [Cadmium Chloride results in increased abundance of Cadmium] which results in decreased expression of CABLES1 mRNA (PMID 37325564)
- [Cadmium Chloride results in increased abundance of Cadmium] which results in increased expression of CABYR mRNA (PMID 37236586)
- [Cadmium Chloride results in increased abundance of Cadmium] which results in decreased expression of CACNA1C mRNA (PMID 37325564)
- [Cadmium Chloride results in increased abundance of Cadmium] which results in decreased expression of CACNA1D mRNA (PMID 37236586)
- CACNA1G affects the susceptibility to Cadmium Chloride (PMID 16282520)
- [Cadmium Chloride results in increased abundance of Cadmium] which results in decreased expression of CACNA2D1 mRNA (PMID 37236586)
- [Cadmium Chloride results in increased abundance of Cadmium] which results in decreased expression of CACNA2D3 mRNA (PMID 37325564)
- [Cadmium Chloride results in increased abundance of Cadmium] which results in decreased expression of CACNB2 mRNA (PMID 37236586)
- [Cadmium Chloride results in increased abundance of Cadmium] which affects the expression of CACNB4 mRNA (PMID 28111341)
- [Cadmium Chloride results in increased abundance of Cadmium] which results in decreased expression of CACTIN mRNA (PMID 37325564)
- [Cadmium Chloride results in increased abundance of Cadmium] which results in decreased expression of CADM1 mRNA (PMID 37236586)
- [Cadmium Chloride results in increased abundance of Cadmium] which results in increased expression of CADM3 mRNA (PMID 37236586)
- [Cadmium Chloride results in increased abundance of Cadmium] which results in decreased expression of CADPS2 mRNA (PMID 37236586)
- [Cadmium Chloride results in increased abundance of Cadmium] which results in increased expression of CALCRL mRNA (PMID 37236586)
- [Methylnitronitrosoguanidine co-treated with Cadmium Chloride] results in increased expression of CALM1 mRNA (PMID 19840844)
- [Cadmium Chloride results in increased abundance of Cadmium] which results in increased expression of CALM2 mRNA (PMID 37325564)
- [Cadmium Chloride results in increased abundance of Cadmium] which results in increased expression of CALM3 mRNA (PMID 37236586)
- [Cadmium Chloride results in increased abundance of Cadmium] which results in increased expression of CALML4 mRNA (PMID 37236586)
- [Cadmium Chloride results in increased abundance of Cadmium] which results in decreased expression of CAMK1D mRNA (PMID 37236586)
- [Cadmium Chloride results in increased abundance of Cadmium] which results in decreased expression of CAMK1G mRNA (PMID 37325564)
- [Cadmium Chloride results in increased abundance of Cadmium] which results in decreased expression of CAMK2B mRNA (PMID 28111341)
- [Cadmium Chloride results in increased abundance of Cadmium] which results in decreased expression of CAMK2D mRNA (PMID 37236586)
- [Cadmium Chloride results in increased abundance of Cadmium] which results in increased expression of CAMK2G mRNA (PMID 37236586)
- [Cadmium Chloride results in increased abundance of Cadmium] which results in decreased expression of CAMKK2 mRNA (PMID 37236586)
- [Cadmium Chloride results in increased abundance of Cadmium] which results in decreased expression of CAML mRNA (PMID 37236586)
- [Cadmium Chloride results in increased abundance of Cadmium] which results in decreased expression of CAMSAP3 mRNA (PMID 37236586)
- [Cadmium Chloride results in increased abundance of Cadmium] which results in decreased expression of CAMTA1 mRNA (PMID 37325564)
- [Cadmium Chloride results in increased abundance of Cadmium] which results in increased expression of CAMTA1 mRNA (PMID 28111341, 37236586)
- [Cadmium Chloride results in increased abundance of Cadmium] which results in decreased expression of CAMTA2 mRNA (PMID 37236586)
- [Cadmium Chloride results in increased abundance of Cadmium] which affects the expression of CANX mRNA (PMID 28111341)
- [Cadmium Chloride results in increased abundance of Cadmium] which results in increased expression of CAPN12 mRNA (PMID 28111341)
- [Cadmium Chloride results in increased abundance of Cadmium] which results in increased expression of CAPN6 mRNA (PMID 37236586)
- [Tetradecanoylphorbol Acetate co-treated with [Cadmium Chloride results in increased abundance of Cadmium]] affects the expression of CAPN6 mRNA (PMID 31904401)
- [Cadmium Chloride results in increased abundance of Cadmium] which results in decreased expression of CAPN8 mRNA (PMID 37236586)
- [Cadmium Chloride results in increased abundance of Cadmium] which affects the expression of CAPRIN1 mRNA (PMID 28111341)
- [Cadmium Chloride results in increased abundance of Cadmium] which results in decreased expression of CAPRIN1 mRNA (PMID 37236586)
- [Cadmium Chloride results in increased abundance of Cadmium] which results in decreased expression of CAPZA2 mRNA (PMID 37236586)
- [Cadmium Chloride results in increased abundance of Cadmium] which results in increased expression of CAR1 mRNA (PMID 37236586)
- [Cadmium Chloride results in increased abundance of Cadmium] which results in decreased expression of CARD10 mRNA (PMID 37325564)
- [Cadmium Chloride results in increased abundance of Cadmium] which results in increased expression of CARD6 mRNA (PMID 37236586)
- [Cadmium Chloride results in increased abundance of Cadmium] which results in increased expression of CARHSP1 mRNA (PMID 37236586)
- [Cadmium Chloride results in increased abundance of Cadmium] which results in increased expression of CARM1 mRNA (PMID 37236586)
- [Cadmium Chloride results in increased abundance of Cadmium] which results in decreased expression of CARMIL2 mRNA (PMID 37325564)
- [Cadmium Chloride results in increased abundance of Cadmium] which results in decreased expression of CARNMT1 mRNA (PMID 37236586)
- [Cadmium Chloride results in increased abundance of Cadmium] which results in decreased expression of CASC3 mRNA (PMID 37236586)
- 4-phenylbutyric acid inhibits the reaction [Cadmium Chloride results in increased cleavage of CASP1 protein] (PMID 30796460)
- 4-phenylbutyric acid inhibits the reaction [Cadmium Chloride results in increased expression of CASP1 mRNA] (PMID 30796460)
- [Acetylcysteine co-treated with baicalin] inhibits the reaction [Cadmium Chloride results in increased cleavage of CASP1 protein] (PMID 38241915)
- [Cadmium Chloride results in increased abundance of Cadmium] which results in increased cleavage of CASP1 protein (PMID 33359024)
- [Cadmium Chloride results in increased abundance of Cadmium] which results in increased expression of and results in increased cleavage of CASP1 protein (PMID 35870590)
- Cadmium Chloride results in increased expression of and results in increased cleavage of CASP1 protein (PMID 39587603)
- mitoquinone inhibits the reaction [Cadmium Chloride results in increased cleavage of CASP1 protein] (PMID 39587603)
- RU.521 inhibits the reaction [Cadmium Chloride results in increased cleavage of CASP1 protein] (PMID 39587603)
- RU.521 inhibits the reaction [Cadmium Chloride results in increased expression of and results in increased cleavage of CASP1 protein] (PMID 39587603)
- RU.521 inhibits the reaction [Cadmium Chloride results in increased expression of CASP1 mRNA] (PMID 39587603)
- TFAM inhibits the reaction [Cadmium Chloride results in increased cleavage of CASP1 protein] (PMID 38241915)
- 1,2-bis(2-aminophenoxy)ethane N,N,N',N'-tetraacetic acid acetoxymethyl ester inhibits the reaction [Cadmium Chloride results in increased activity of CASP3 protein] (PMID 18850067)
- [2-(2-amino-3-methoxyphenyl)-4H-1-benzopyran-4-one co-treated with Sirolimus] inhibits the reaction [Cadmium Chloride results in increased cleavage of CASP3 protein] (PMID 26046303)
- 2-(2-amino-3-methoxyphenyl)-4H-1-benzopyran-4-one inhibits the reaction [Cadmium Chloride results in increased cleavage of CASP3 protein] (PMID 26046303)
- Acetylcysteine inhibits the reaction [[Cadmium Chloride results in increased abundance of Cadmium] which results in increased cleavage of CASP3 protein] (PMID 30796935)
- Acetylcysteine inhibits the reaction [Cadmium Chloride results in increased activity of CASP3 protein] (PMID 24299490)
- Acetylcysteine inhibits the reaction [Cadmium Chloride results in increased cleavage of CASP3 protein] (PMID 31676320, 36750343)
- Acetylcysteine inhibits the reaction [Cadmium Chloride results in increased expression of CASP3 mRNA] (PMID 36750343)
- arjunolic acid inhibits the reaction [Cadmium Chloride results in increased cleavage of CASP3 protein] (PMID 21420465)
- benzoylcarbonyl-aspartyl-glutamyl-valyl-aspartyl-fluoromethyl ketone inhibits the reaction [Cadmium Chloride results in increased activity of CASP3 protein] (PMID 16728380)
- benzyloxycarbonyl-isoleucyl-glutamyl-threonyl-aspartic acid fluoromethyl ketone inhibits the reaction [Cadmium Chloride results in increased activity of CASP3 protein] (PMID 16728380)
- benzyloxycarbonyl-leucyl-glutamyl-histidyl-aspartic acid fluoromethyl ketone inhibits the reaction [Cadmium Chloride results in increased activity of CASP3 protein] (PMID 16728380)
- [Cadmium Chloride co-treated with Potassium Dichromate] results in increased activity of CASP3 protein (PMID 25409916)
- [Cadmium Chloride co-treated with Potassium Dichromate] results in increased expression of CASP3 mRNA (PMID 25409916)
- [Cadmium Chloride results in increased abundance of Cadmium] which results in decreased cleavage of CASP3 protein (PMID 31614173)
- [Cadmium Chloride results in increased abundance of Cadmium] which results in increased cleavage of CASP3 protein (PMID 30796935, 37022104, 37261864)
- Cadmium Chloride results in increased expression of and results in increased activity of CASP3 protein (PMID 34743973)
- caffeic acid phenethyl ester inhibits the reaction [Cadmium Chloride results in increased expression of and results in increased activity of CASP3 protein] (PMID 34743973)
- Carnosine inhibits the reaction [Cadmium Chloride results in increased activity of CASP3 protein] (PMID 19748544)
- Cholesterol inhibits the reaction [Cadmium Chloride results in increased expression of CASP3 protein modified form] (PMID 29486218)
- DNM1L promotes the reaction [Cadmium Chloride results in increased cleavage of CASP3 protein] (PMID 31676320)
- GSK3B mutant form inhibits the reaction [Cadmium Chloride results in increased activity of CASP3 protein] (PMID 26026611)
- [HTT gene mutant form results in increased susceptibility to Cadmium Chloride] which results in increased activity of CASP3 protein (PMID 30399392)
- MDL 201053 inhibits the reaction [Cadmium Chloride results in increased activity of CASP3 protein] (PMID 30030080)
- [MT1 gene mutant form results in increased susceptibility to Cadmium Chloride] which results in increased expression of CASP3 protein (PMID 23880315)
- [MT2 gene mutant form results in increased susceptibility to Cadmium Chloride] which results in increased expression of CASP3 protein (PMID 23880315)
- neoisoliquiritin inhibits the reaction [Cadmium Chloride results in increased cleavage of CASP3 protein] (PMID 38401882)
- Nigericin inhibits the reaction [neoisoliquiritin inhibits the reaction [Cadmium Chloride results in increased cleavage of CASP3 protein]] (PMID 38401882)
- piperidine inhibits the reaction [Cadmium Chloride results in increased activity of CASP3 protein] (PMID 17706638)
- Polystyrenes promotes the reaction [[Cadmium Chloride results in increased abundance of Cadmium] which results in increased cleavage of CASP3 protein] (PMID 37022104)
- Quercetin inhibits the reaction [Cadmium Chloride results in increased expression of CASP3 protein] (PMID 21337715)
- Sirolimus inhibits the reaction [Cadmium Chloride results in increased activity of CASP3 protein] (PMID 24299490, 30030080)
- Sirolimus inhibits the reaction [Cadmium Chloride results in increased cleavage of CASP3 protein] (PMID 26046303)
- Sirolimus inhibits the reaction [TGFB1 protein inhibits the reaction [Cadmium Chloride results in increased expression of CASP3 protein]] (PMID 28342888)
- [sodium arsenite co-treated with Cadmium Chloride co-treated with lead nitrate co-treated with Mercuric Chloride co-treated with chromium trioxide co-treated with chromium trioxide co-treated with manganese chloride co-treated with ferric chloride] results in increased expression of CASP3 protein (PMID 39414706)
- Telmisartan inhibits the reaction [Cadmium Chloride results in increased expression of CASP3 protein] (PMID 21620867)
- TFE3 protein inhibits the reaction [Cadmium Chloride results in increased activity of CASP3 protein] (PMID 30030080)
- TGFB1 protein inhibits the reaction [Cadmium Chloride results in increased expression of CASP3 protein] (PMID 28342888)
- TRP53 protein affects the reaction [Cadmium Chloride results in increased expression of CASP3 protein modified form] (PMID 21252392)
- U 0126 inhibits the reaction [Cadmium Chloride results in increased cleavage of CASP3 protein] (PMID 31676320)
- [sodium arsenite co-treated with Cadmium Chloride co-treated with lead nitrate co-treated with Mercuric Chloride co-treated with chromium trioxide co-treated with chromium trioxide co-treated with manganese chloride co-treated with ferric chloride] results in increased expression of CASP6 protein (PMID 39414706)
- [Cadmium Chloride co-treated with Potassium Dichromate] results in increased expression of CASP7 mRNA (PMID 25409916)
- CHRM1 mutant form promotes the reaction [Cadmium Chloride results in increased activity of CASP7 protein] (PMID 26026611)
- GSK3B mutant form inhibits the reaction [Cadmium Chloride results in increased activity of CASP7 protein] (PMID 26026611)
- Sirolimus inhibits the reaction [Cadmium Chloride results in increased cleavage of CASP7 protein] (PMID 26046303)
- arjunolic acid inhibits the reaction [Cadmium Chloride results in increased expression of CASP8 protein] (PMID 21420465)
- Melatonin inhibits the reaction [Cadmium Chloride results in decreased expression of CASP8 protein] (PMID 35844137)
- [Mercuric Chloride co-treated with sodium arsenite co-treated with Cadmium Chloride] results in increased activity of CASP8 protein (PMID 16421179)
- Sirolimus inhibits the reaction [TGFB1 protein inhibits the reaction [Cadmium Chloride results in increased expression of CASP8 protein]] (PMID 28342888)
- [sodium arsenite co-treated with Cadmium Chloride co-treated with lead nitrate co-treated with Mercuric Chloride co-treated with chromium trioxide co-treated with chromium trioxide co-treated with manganese chloride co-treated with ferric chloride] results in increased expression of CASP8 protein (PMID 39414706)
- TGFB1 protein inhibits the reaction [Cadmium Chloride results in increased expression of CASP8 protein] (PMID 28342888)
- 1,2-bis(2-aminophenoxy)ethane N,N,N',N'-tetraacetic acid acetoxymethyl ester inhibits the reaction [Cadmium Chloride results in increased activity of CASP9 protein] (PMID 18850067)
- Acetylcysteine inhibits the reaction [Cadmium Chloride results in increased expression of CASP9 mRNA] (PMID 36750343)
- Acetylcysteine inhibits the reaction [Cadmium Chloride results in increased expression of CASP9 protein] (PMID 36750343)
- arjunolic acid inhibits the reaction [Cadmium Chloride results in increased activity of CASP9 protein] (PMID 21420465)
- [Cadmium Chloride co-treated with Potassium Dichromate] results in increased activity of CASP9 protein (PMID 25409916)
- [Cadmium Chloride co-treated with Potassium Dichromate] results in increased expression of CASP9 mRNA (PMID 25409916)
- Cadmium Chloride results in increased expression of and results in increased activity of CASP9 protein (PMID 34743973)
- caffeic acid phenethyl ester inhibits the reaction [Cadmium Chloride results in increased expression of and results in increased activity of CASP9 protein] (PMID 34743973)
- [HTT gene mutant form results in increased susceptibility to Cadmium Chloride] which results in increased activity of CASP9 protein (PMID 30399392)
- Sirolimus inhibits the reaction [TGFB1 protein inhibits the reaction [Cadmium Chloride results in increased expression of CASP9 protein]] (PMID 28342888)
- TGFB1 protein inhibits the reaction [Cadmium Chloride results in increased expression of CASP9 protein] (PMID 28342888)
- [Cadmium Chloride results in increased abundance of Cadmium] which results in decreased expression of CAST mRNA (PMID 37236586)
